EPHX3 (Homo sapiens): relations recorded in HumanCyc
Pathway Commons derived these pairs by rule from the database's reactions. Any PMIDs belong to those reactions, and may not test the pair.

EPHX3 controls consumption of 15(16)-EpODE; 9(10)-EpODE; A-12(13)-EpODE.
EPHX3 controls production of 12,13-DiHODE; 15,16-DiHODE; 9,10-DiHODE.